E3 ubiquitin-protein ligase UBR2 (gene UBR2, UniProt Q8IWV8, HMDBP09274, locus 6p21.1); also called N-recognin-2, Ubiquitin-protein ligase E3-alpha-2, Ubiquitin-protein ligase E3-alpha-II

Organism: Homo sapiens
Type: enzyme
EC: 2.3.2.27
Location: Nucleus
General function: Involved in protein catabolic process
Specific function: E3 ubiquitin-protein ligase which is a component of the N-end rule pathway. Recognizes and binds to proteins bearing specific N-terminal residues that are destabilizing according to the N-end rule, leading to their ubiquitination and subsequent degradation. Plays a critical role in chromatin inactivation and chromosome-wide transcriptional silencing during meiosis via ubiquitination of histone H2A. Binds leucine and is a negative regulator of the leucine-mTOR signaling pathway, thereby controlling cell growth
Domains: ClpS (PF02617), zf-UBR (PF02207)

Associated metabolites
Adenosine monophosphate; Pyrophosphate; Adenosine triphosphate; Phosphate

Gene Ontology
Function: cation binding; small conjugating protein ligase activity; ubiquitin-protein ligase activity; acid-amino acid ligase activity; ligase activity, forming carbon-nitrogen bonds; protein binding; ligase activity; zinc ion binding; transition metal ion binding; ion binding; catalytic activity; binding; metal ion binding
Process: protein catabolic process; macromolecule catabolic process; catabolic process; metabolic process

References
PMID 14574404, PMID 14702039, PMID 15489334, PMID 9205841, PMID 15548684, PMID 15317757, PMID 20298436, PMID 16311597